Organism: Saccharomyces cerevisiae S288C
Source: Saccharomyces Genome Database

Activated targets (1):
- ARF1 (YDL192W), Arf family GTPase ARF1: in vitro assay

Regulator: GEA1
Regulator gene: YJR031C, Arf family guanine nucleotide exchange factor GEA1
